L-threonine degradation via oxydo-reductase pathway in Salmonella typhimurium (strain LT2 / SGSC1412 / ATCC 700720)

Class: Amino-acid degradation

Sub-pathway: glycine from L-threonine
Step 1 of 2: L-threonine 3-dehydrogenase, gene tdh (STM3708), UniProt Q8ZL52, EC 1.1.1.103
  L-threonine + NAD(+) = (2S)-2-amino-3-oxobutanoate + NADH + H(+) [RHEA:13161]
  Cofactors: Zn(2+)
  Location: Cytoplasm
  Function: Catalyzes the NAD(+)-dependent oxidation of L-threonine to 2-amino-3-ketobutyrate.
  Evidence for the pathway: by sequence model
Step 2 of 2: 2-amino-3-ketobutyrate coenzyme A ligase, gene kbl (STM3709), UniProt P37419, EC 2.3.1.29
  glycine + acetyl-CoA = (2S)-2-amino-3-oxobutanoate + CoA [RHEA:20736]
  Cofactors: pyridoxal 5'-phosphate
  Evidence for the pathway: by sequence model
